Gliclazide
organism not stated, Comparative Toxicogenomics Database, MeSH D005907

Gliclazide results in increased susceptibility to protein:
- INS (PMID 21439372)
